RHEA:65776: chlorotoluron + 2 reduced [2Fe-2S]-[ferredoxin] + O2 + 2 H(+) = 3-(3-chloro-4-methylphenyl)-1-methylurea + formaldehyde + 2 oxidized [2Fe-2S]-[ferredoxin] + H2O

Left side:
- chlorotoluron: CHEBI:81981; formula C10H13ClN2O, charge 0; SMILES Cc1ccc(NC(=O)N(C)C)cc1Cl
- O2 [dioxygen]: CHEBI:15379; formula O2, charge 0; SMILES O=O
- 2 x reduced [2Fe-2S]-[ferredoxin]: GENERIC:10001; reactive part [2Fe-2S](1+) (CHEBI:33738)
- 2 x H(+) [hydron]: CHEBI:15378; formula H, charge 1; SMILES [H+]
Right side:
- 3-(3-chloro-4-methylphenyl)-1-methylurea: CHEBI:157701; formula C9H11ClN2O, charge 0; SMILES CNC(=O)Nc1ccc(C)c(Cl)c1
- formaldehyde: CHEBI:16842; formula CH2O, charge 0; SMILES C=O
- H2O [water]: CHEBI:15377; formula H2O, charge 0; SMILES O
- 2 x oxidized [2Fe-2S]-[ferredoxin]: GENERIC:10000; reactive part [2Fe-2S](2+) (CHEBI:33737)
Reaction SMILES (left to right): CC1=C(Cl)C=C(NC(=O)N(C)C)C=C1.S1[Fe]S[Fe+]1.S1[Fe]S[Fe+]1.O=O.[H+].[H+]>>CNC(=O)NC1=CC(Cl)=C(C)C=C1.[H]C([H])=O.S1[Fe+]S[Fe+]1.S1[Fe+]S[Fe+]1.[H]O[H]
Status: approved, chemically balanced.
Cross-references: MetaCyc RXN-21359
Specific form of: a 1,1-dimethyl-3-phenylurea + 2 reduced [2Fe-2S]-[ferredoxin] + O2 + 2 H(+) = a 1-methyl-3-phenylurea + formaldehyde + 2 oxidized [2Fe-2S]-[ferredoxin] + H2O (RHEA:65768)

Enzymes curated in Swiss-Prot (2 proteins, 1 organisms):
- Sphingobium sp. (strain YBL2): pdmA, N,N-dimethyl phenylurea N-demethylase subunit alpha (S5RR11; physiological direction left-to-right; experimental; PMID:24123738); pdmB, N,N-dimethyl phenylurea N-demethylase subunit beta (S5SC42; physiological direction left-to-right; experimental; PMID:24123738)

Literature: PMID:24123738
